# ani1

Organism: Schizosaccharomyces pombe
Source: Gene Ontology annotations (PomBase)

Targets (1):
- cnp1 (SPBC1105.17), centromere-specific histone H3 CENP-A: target of peptidyl-prolyl cis-trans isomerase activity, experiment, PMID 29194511

Regulator gene: SPBC1347.02, FKBP-type peptidyl-prolyl cis-trans isomerase
